ANKRA2: pathway-derived functional interactions
Reactome functional interaction network. Organism: Homo sapiens.

- ANKRA2 is functionally linked, without direction, to [same complex, shared input] HDAC4, HDAC5.